MAGEB2 (melanoma antigen family B, 2)
Signalling relations curated in SPIKE. Organism: Homo sapiens.

- Interacts with: SRRM2 (Y2H) [PMID 17145710]; QRICH2 (Y2H) [PMID 17145710]; LXN (Y2H) [PMID 17145710, 17353931]; RPL35 (Y2H) [PMID 17145710]; ANAPC2 (Y2H) [PMID 17145710]; FUS (Y2H) [PMID 17145710]; IFT22 (Y2H) [PMID 17145710]; H2BC5 (Y2H) [PMID 17145710]; MAD2L1 (Y2H) [PMID 17145710]; CSNK2B (Y2H) [PMID 17145710, 17353931]; RARA (Y2H) [PMID 17145710]; HNRNPM (Y2H) [PMID 17145710]; RPS26 (Y2H) [PMID 17145710, 17353931]; RPS3A (Y2H) [PMID 17145710, 17353931]; RPS14 (Y2H) [PMID 17145710, 17353931]; RPS9 (Y2H) [PMID 17145710, 17353931]; RPS11 (IP) [PMID 17353931]; RPS16 (Y2H) [PMID 17145710, 17353931]; RPS19 (Y2H) [PMID 17145710, 17353931]; RPL23A (Y2H) [PMID 17145710, 17353931]; RPL22 (Y2H) [PMID 17145710]; RPL18A (Y2H) [PMID 17145710]; RPL21 (IP) [PMID 17353931]; RPL36A (Y2H) [PMID 17145710, 17353931]; RPL29 (Y2H) [PMID 17145710]
- Interacts with: RPL28 (Y2H) [PMID 17145710, 17353931]; RPL26 (Y2H) [PMID 17145710, 17353931]; RPL24 (Y2H) [PMID 17145710, 17353931]; RPL34 (IP) [PMID 17353931]; RPL31 (IP) [PMID 17353931]; RPL32 (Y2H) [PMID 17145710]; RPL36 (IP) [PMID 17353931]; USP7 (Y2H) [PMID 17145710, 17353931]